Curated chemical-gene interactions, Comparative Toxicogenomics Database
Organism: Canis lupus familiaris

The compound affects the expression of mRNA:
- GPX5 (PMID 9640275)

Compound: Androgens (MeSH D000728)
